IFT172 (Homo sapiens): relations recorded in Comparative Toxicogenomics Database
Pathway Commons computed the links between genes from records about chemicals. Many just mean that two genes share a chemical or a treatment in the cited papers.

IFT172 has its state changed by AQP7 [PMID 11972053, 32406909]; AQP9 [PMID 11972053, 19341753, 32406909]; AS3MT [PMID 28537708, 32406909]; CTSL [PMID 23968587, 32406909]; GSTO1 [PMID 16930657, 32406909]; PNP [PMID 12928150, 19248796, 32406909]; SLCO1B1 [PMID 16479312, 32406909].
IFT172 is affected by 4,4'-sulfonyldiphenol [PMID 31601247]; Arsenic Trioxide [PMID 15894607]; N(alpha)-methyl-L-tryptophan [PMID 31054353]; aflatoxin B1 [PMID 30157460]; all-trans-retinoic acid [PMID 15894607, 33167477]; aristolochic acid A [PMID 33212167]; arsenite(3-) [PMID 32406909]; atrazine [PMID 22378314]; benzo[a]pyrene [PMID 26238291, 27901495]; bisphenol A [PMID 25181051, 31601247, 33670352]; cisplatin [PMID 24865317, 27594783]; dicrotophos [PMID 28302478]; doxorubicin [PMID 29803840]; enzalutamide [PMID 30940724]; glycidyl methacrylate [PMID 36641056]; methylmercury chloride [PMID 23458150, 28001369]; nickel atom [PMID 25583101]; quercetin [PMID 21632981].
IFT172 is in a complex with G3BP1.